cholate(in) + glutathione(in) + ATP + H2O = cholate(out) + glutathione(out) + ADP + phosphate + H(+)
Rhea reaction RHEA:66396

Left side:
- cholate (inside): CHEBI:29747; formula C24H39O5, charge -1; SMILES C[C@H](CCC(=O)[O-])[C@H]1CC[C@H]2[C@@H]3[C@H](O)C[C@@H]4C[C@H](O)CC[C@]4(C)[C@H]3C[C@H](O)[C@]12C
- glutathione [glutathionate(1−)] (inside): CHEBI:57925; formula C10H16N3O6S, charge -1; SMILES [NH3+][C@@H](CCC(=O)N[C@@H](CS)C(=O)NCC(=O)[O-])C(=O)[O-]
- ATP [ATP(4−)]: CHEBI:30616; formula C10H12N5O13P3, charge -4; SMILES Nc1ncnc2c1ncn2[C@@H]1O[C@H](COP(=O)([O-])OP(=O)([O-])OP(=O)([O-])[O-])[C@@H](O)[C@H]1O
- H2O [water]: CHEBI:15377; formula H2O, charge 0; SMILES O
Right side:
- cholate (outside): CHEBI:29747; formula C24H39O5, charge -1; SMILES C[C@H](CCC(=O)[O-])[C@H]1CC[C@H]2[C@@H]3[C@H](O)C[C@@H]4C[C@H](O)CC[C@]4(C)[C@H]3C[C@H](O)[C@]12C
- glutathione [glutathionate(1−)] (outside): CHEBI:57925; formula C10H16N3O6S, charge -1; SMILES [NH3+][C@@H](CCC(=O)N[C@@H](CS)C(=O)NCC(=O)[O-])C(=O)[O-]
- ADP [ADP(3−)]: CHEBI:456216; formula C10H12N5O10P2, charge -3; SMILES Nc1ncnc2c1ncn2[C@@H]1O[C@H](COP(=O)([O-])OP(=O)([O-])[O-])[C@@H](O)[C@H]1O
- phosphate [hydrogenphosphate]: CHEBI:43474; formula HO4P, charge -2; SMILES O=P([O-])([O-])O
- H(+) [hydron]: CHEBI:15378; formula H, charge 1; SMILES [H+]
Reaction SMILES (left to right): [H][C@@]12C[C@H](O)CC[C@]1(C)[C@@]1([H])C[C@H](O)[C@@]3(C)[C@@]([H])(CC[C@]3([H])[C@H](C)CCC(=O)[O-])[C@]1([H])[C@H](O)C2.[NH3+][C@@H](CCC(=O)N[C@@H](CS)C(=O)NCC(=O)[O-])C(=O)[O-].NC1=NC=NC2=C1N=CN2[C@@H]1O[C@H](COP(=O)([O-])OP(=O)([O-])OP(=O)([O-])[O-])[C@@H](O)[C@H]1O.[H]O[H]>>[H][C@@]12C[C@H](O)CC[C@]1(C)[C@@]1([H])C[C@H](O)[C@@]3(C)[C@@]([H])(CC[C@]3([H])[C@H](C)CCC(=O)[O-])[C@]1([H])[C@H](O)C2.[NH3+][C@@H](CCC(=O)N[C@@H](CS)C(=O)NCC(=O)[O-])C(=O)[O-].NC1=NC=NC2=C1N=CN2[C@@H]1O[C@H](COP(=O)([O-])OP(=O)([O-])[O-])[C@@H](O)[C@H]1O.O=P([O-])([O-])O.[H+]
Status: approved, transport across a membrane, chemically balanced.

Enzymes curated in Swiss-Prot (4 proteins, 4 organisms):
- Homo sapiens (Human): ABCC4, ATP-binding cassette sub-family C member 4 (O15439; physiological direction left-to-right; experimental; PMID:16282361)
- Bos taurus (Bovine): ABCC4, ATP-binding cassette sub-family C member 4 (A0AAA9T569; by similarity)
- Mus musculus (Mouse): Abcc4, ATP-binding cassette sub-family C member 4 (E9Q236; physiological direction left-to-right; by similarity)
- Rattus norvegicus (Rat): Abcc4, ATP-binding cassette subfamily C member 4 (F1M3J4; physiological direction left-to-right; by similarity)

Literature: PMID:16282361
